Pathway figure: Differences between the UPR in mammalian and plant cells
Paper: Control of translation during the unfolded protein response in maize seedlings: Life without PERKs. Pulkit Kanodia, et al. Plant Direct. 2020 Jul;4(7):e00241. PMC7390965, F1
Candidate Homo sapiens genes, from OCR of the figure and alias matching: ATF6, XBP1, EIF2A

Caption: Differences between the UPR in mammalian and plant cells. (a) Mammalian cells have three arms of the UPR signaling pathway including an arm involving Protein Kinase RNA‐Like Endoplasmic Reticulum Kinase (PERK) which phosphorylates eIF2α in response to ER stress, thereby inhibiting translation initiation. (b) Plant cells have two arms of the UPR signaling pathway and do not have a PERK homolog leaving open the question as to whether translation is attenuated in response to ER stress in plants. Not shown is the RIDD activity of IRE1 in which this factor attacks other mRNAs on the ER membrane. ER, endoplasmic reticulum; RIDD, regulated IRE1‐dependent decay; UPR, unfolded protein response
